Possible Homo sapiens genes, matched automatically to the figure's text: VDR, CYP27B1, RXRA, RXRB, RXRG, EP300

Caption: The model displays the impact of mutp53 on VDR-mediated transactivation (upper panel) and transrepression (lower panel). TSS – transcription start site; TF-X – positive transcription site (e.g. VDIR) that is displaced/inactivated by VDR. See Discussion for further details.
Paper: Modulation of the Vitamin D3 response by cancer-associated mutant p53. Perry Stambolsky, et al. Cancer Cell. ;17(3):273-285. PMC2882298, F6
Pathway figure: Modulation of the Vitamin D3 response by cancer-associated mutant p53
